The Untapped Potential of Tyrosine-based G Protein Signaling
The Untapped Potential of Tyrosine-based G Protein Signaling. Pradipta Ghosh. Pharmacol Res. ;105:99-107. PMC4775314, Figure 1

Schematic displays the fundamental principles that govern signal transduction within the tyrosine-based (left) and G protein-based (right) signaling pathways. Within each pathway, signals are triggered, propagated or terminated by an independent set of ‘writers’, ‘readers’ and ‘erasers’, respectively. The unusual coexistence of a GEF motif (which triggers G protein signaling) and a SH2-like domain (which propagates tyrosine-based signals) in GIV’s C-terminus allows GIV to trigger G protein signaling in response to tyrosine-based signals. The schematic on the right is adapted after significant modification from Pincus D., et al. ().

Automatic matches of the figure's words to Homo sapiens gene names (unchecked): TYR, PTBP2, PTS
